Pathway figure: Clinically Relevant Genes and Proteins Modulated by Tocotrienols in Human Colon Cancer Cell Lines: Systematic Scoping Review
Paper: PMC8625890
Possible Homo sapiens genes, matched automatically to the figure's text: MSD, ACE, ERG, GRB2, CASP3, APC, BAD, AIR, SMAD4, MSH6, BAX, POLK
